tetrachlorodecaoxide
Rattus norvegicus, Comparative Toxicogenomics Database, MeSH C041955

Effects on cell and tissue processes:
- tetrachlorodecaoxide affects glutathione biosynthetic process, in Foot (PMID 24880026)
- tetrachlorodecaoxide affects superoxide dismutase activity, in Foot (PMID 24880026)
- tetrachlorodecaoxide affects wound healing, in Foot (PMID 24880026)
